MNXR149466: ent-kaur-16-ene,NADPH:oxygen oxidoreductase (hydroxylating)

Reaction: ent-kaur-16-ene (MNXM1188) + H(+) (MNXM1) + O2 (MNXM735438) + NADPH (MNXM738702) = ent-kaur-16-en-19-ol (MNXM1364078) + NADP(+) (MNXM5) + H2O (WATER)
Mass and charge balanced.
Compounds:
- ent-kaur-16-ene (MNXM1188; chebi:15415), C20H32, charge 0, SMILES C=C1C[C@@]23CC[C@@H]4C(C)(C)CCC[C@@]4(C)[C@@H]2CC[C@@H]1C3
- H(+) (MNXM1; mnx:PROTON), H, charge 1, SMILES [H+]
- O2 (MNXM735438; chebi:15379), O2, charge 0, SMILES O=O
- NADPH (MNXM738702; chebi:57783), C21H26N7O17P3, charge -4, SMILES NC(=O)C1=CN([C@@H]2O[C@H](COP(=O)([O-])OP(=O)([O-])OC[C@H]3O[C@@H](N4C=NC5=C4N=CN=C5N)[C@H](OP(=O)([O-])[O-])[C@@H]3O)[C@@H](O)[C@H]2O)C=CC1
- ent-kaur-16-en-19-ol (MNXM1364078; chebi:15416), C20H32O, charge 0, SMILES C=C1C[C@@]23CC[C@@H]4[C@](C)(CO)CCC[C@@]4(C)[C@@H]2CC[C@@H]1C3
- NADP(+) (MNXM5; chebi:58349), C21H25N7O17P3, charge -3, SMILES NC(=O)C1=CC=C[N+]([C@@H]2O[C@H](COP(=O)([O-])OP(=O)([O-])OC[C@H]3O[C@@H](N4C=NC5=C4N=CN=C5N)[C@H](OP(=O)([O-])[O-])[C@@H]3O)[C@@H](O)[C@H]2O)=C1
- H2O (WATER; mnx:WATER), H2O, charge 0, SMILES [H]O[H]
EC numbers: 1.14.13.78 (Transferred entry: 1.14.14.86)

The same reaction in each source database:
- ModelSEED rxn04165 (ent-kaur-16-ene,NADPH:oxygen oxidoreductase (hydroxylating); R06291; ent-kaurene oxidase): NADPH + O2 + H+ + ent-Kaurene = H2O + NADP + Kaurenol
- ModelSEED rxn17097 (ent-kaur-16-ene,NADPH:oxygen oxidoreductase (hydroxylating); 1.14.13.78-RXN.d; ent-kaurene oxidase): NADPH + O2 + H+ + ent-Kaurene = H2O + NADP + Kaurenol
